MNXR123060: RXN-9897.c

Reaction: 2 H(+) + 2-chloro-4-methyl-cis,cis-muconate = O2 + 3-chloro-5-methylcatechol
Mass and charge balanced.
Compounds:
- H(+) (MNXM1; mnx:PROTON), H, charge 1, SMILES [H+]
- 2-chloro-4-methyl-cis,cis-muconate (MNXM8056; metacycM:CPD-10643), C7H5ClO4, charge -2, SMILES CC(=C/C(=O)[O-])/C=C(/Cl)C(=O)[O-]
- O2 (MNXM735438; chebi:15379), O2, charge 0, SMILES O=O
- 3-chloro-5-methylcatechol (MNXM9992; metacycM:CPD-10650), C7H7ClO2, charge 0, SMILES CC1=CC(O)=C(O)C(Cl)=C1

The same reaction in each source database:
- MetaCyc RXN-9897: 3-chloro-5-methylcatechol + dioxygen => 2 H+ + 2-chloro-4-methyl-cis,cis-muconate
- ModelSEED rxn25916 (RXN-9897.c): O2 + 3-chloro-5-methylcatechol = 2 H+ + 2-chloro-4-methyl-cis,cis-muconate
